DEAF1: pathway-derived functional interactions
Reactome functional interaction network. Organism: Homo sapiens.

DEAF1 is acted on by [expression control] BATF, BCL11A, BCL3, BCLAF1, E2F6, EBF1, EGR1, EP300, FOSL2, FOXA1, FOXA2, HDAC2, HNF4A, HNF4G, IRF4, JUND, MAX, MEF2A, MEF2C, NFKB1, PAX5, POU2F2, RAD21, RXRA, SP1, SPI1, SRF, STAT3, TAL1, TBP, TCF12, TCF7L2, TFAP2A, TFAP2C, USF1, YY1, ZEB1.